A KEGG ortholog group

Reactions catalysed
4-Hydroxybenzoate + Pyruvate <=> Chorismate (R01302)

Pathways
Ubiquinone and other terpenoid-quinone biosynthesis (map00130)
Metabolic pathways (map01100)
Biosynthesis of secondary metabolites (map01110)
Biosynthesis of cofactors (map01240)

Modules
Ubiquinone biosynthesis, prokaryotes, chorismate (+ polyprenyl-PP) => ubiquinol (M00117)
Ubiquinone biosynthesis, O2-independent, prokaryotes, chorismate (+ polyprenyl-PP) => ubiquinol (M00989)

Functional classification
Enzymes > 4. Lyases > 4.1  Carbon-carbon lyases > 4.1.3  Oxo-acid-lyases > 4.1.3.40  this ortholog

The ortholog described above: chorismate lyase
KEGG ortholog K03181
Symbol: ubiC
EC: 4.1.3.40

Genes in model organisms
Escherichia coli K-12 MG1655: ubiC
Mycobacterium tuberculosis H37Rv: Rv2949c
Pseudomonas aeruginosa PAO1: PA5357
Synechocystis sp. PCC 6803: ycf21

Cross-references
COG: COG3161
GO: 0008813

References
Nichols BP and Green JM. Cloning and sequencing of Escherichia coli ubiC and purification of chorismate lyase. J Bacteriol 174:5309-16 (1992) PMID:1644758
Pfaff C et al. Chorismate pyruvate-lyase and 4-hydroxy-3-solanesylbenzoate decarboxylase are required for plastoquinone biosynthesis in the cyanobacterium Synechocystis sp. PCC6803. J Biol Chem 289:2675-86 (2014) doi:10.1074/jbc.M113.511709
Stadthagen G et al. p-Hydroxybenzoic acid synthesis in Mycobacterium tuberculosis. J Biol Chem 280:40699-706 (2005) doi:10.1074/jbc.M508332200
